Pathway: Siderophore biosynthesis
Organism: Zea mays (Maize)

Class: Siderophore biosynthesis

Member: Deoxymugineic acid synthase 1, gene DMAS1, UniProt B4F9A4, EC 1.1.1.285
  2'-deoxymugineate + NAD(+) = 3''-deamino-3''-oxonicotianamine + NADH + H(+) [RHEA:16141] PMID:16926158
  2'-deoxymugineate + NADP(+) = 3''-deamino-3''-oxonicotianamine + NADPH + H(+) [RHEA:16137] PMID:16926158
  Evidence for the pathway: experimental (PMID:16926158)
